AT1G33811, GDSL esterase/lipase (Arabidopsis thaliana)

Lipid-related gene in the LIPID MAPS Proteome Database (LMP010266). Gene ID 840274. UniProt Q8L5Z1.

Alternate names: GDSL esterase/lipase
EC Number: 3.1.1.-
Similarity: Belongs to the 'GDSL' lipolytic enzyme family. {ECO:0000305}.
Subcellular Location: Secreted {ECO:0000305}.
BioCyc pathways: triacylglycerol degradation
GO function: hydrolase activity, acting on ester bonds (IEA)
GO process: lipid catabolic process (IEA)
GO component: extracellular region (IEA)
Domains: Lipase, GDSL